MNXR148106: L-erythro-3,5-diaminohexanoate:NAD+ oxidoreductase (deaminating)

Reaction: NADH + H(+) + (5S)-5-amino-3-oxohexanoate + NH4(+) = (3R,5R)-3,5-diammoniohexanoate + NAD(+) + H2O
Mass and charge balanced.
Compounds:
- NADH (MNXM10; chebi:57945), C21H27N7O14P2, charge -2, SMILES NC(=O)C1=CN([C@@H]2O[C@H](COP(=O)([O-])OP(=O)([O-])OC[C@H]3O[C@@H](N4C=NC5=C4N=CN=C5N)[C@H](O)[C@@H]3O)[C@@H](O)[C@H]2O)C=CC1
- H(+) (MNXM1; mnx:PROTON), H, charge 1, SMILES [H+]
- (5S)-5-amino-3-oxohexanoate (MNXM2894; chebi:58523), C6H11NO3, charge 0, SMILES C[C@H]([NH3+])CC(=O)CC(=O)[O-]
- NH4(+) (MNXM729302; chebi:28938), H4N, charge 1, SMILES [H][N+]([H])([H])[H]
- (3R,5R)-3,5-diammoniohexanoate (MNXM731623; metacycM:CPD-7703), C6H15N2O2, charge 1, SMILES C[C@@H]([NH3+])C[C@@H]([NH3+])CC(=O)[O-]
- NAD(+) (MNXM8; chebi:57540), C21H26N7O14P2, charge -1, SMILES NC(=O)C1=CC=C[N+]([C@@H]2O[C@H](COP(=O)([O-])OP(=O)([O-])OC[C@H]3O[C@@H](N4C=NC5=C4N=CN=C5N)[C@H](O)[C@@H]3O)[C@@H](O)[C@H]2O)=C1
- H2O (WATER; mnx:WATER), H2O, charge 0, SMILES [H]O[H]
EC numbers: 1.4.1.11 (L-erythro-3,5-diaminohexanoate dehydrogenase)

The same reaction in each source database:
- ModelSEED rxn02403 (L-erythro-3,5-diaminohexanoate:NAD+ oxidoreductase (deaminating); R03349): H2O + NAD + (3S,5S)-3,5-Diaminocaproate = NADH + NH3 + H+ + (S)-5-Amino-3-oxohexanoate
